kallikrein related peptidase 4
Class: enzyme
Family: S1: Chymotrypsin
Genes: human KLK4; mouse Klk4; rat Klk4

Ligands:
- compound 32 [PMID: 31675166] (inhibitor, inhibition; pIC50 6.8; human; PMID 31675166)
- compound 33 [PMID: 19908842] (inhibitor, inhibition; pIC50 5.0; human; PMID 19908842)